ebv-mir-BART17-5p
Epstein Barr virus, miRTarBase

Content: experimentally tested microRNA to target interactions; genes are those of the organism named

Repressed targets with strong evidence (1):
- KLF2: Luciferase reporter assay, qRT-PCR, Western blotting; PMID 32075248
